Zur regulon
Xylella fastidiosa 9a5c, RegPrecise 3

Biological process: Zinc homeostasis
Effector: Zinc ion, (Zn2+)
Regulator family: FUR
Regulator locus tag: XF0821
Regulog: Zur - Xanthomonadales
Regulator type: Transcription factor
Regulation mode: repressor
Size: 4 genes in 3 operons
Method: comparative genomics reconstruction; positions are relative to the first gene's start codon

Regulated operons:
Operon yciC
  Site: AGAATGATATAAAGTATCAAATT at -108 (score 4.2)
  yciC (XF1830): Putative zinc chaperone, COG0523 family
Operon omr1
  Site: TGAATGATATAATATTACCTTAC at -122 (score 4.7)
  omr1 (XF0384): predicted zinc-related TonB-dependent outer membrane transporter
Operon folE2-can
  Site: GTTATGTTATTTTATAACATATT at -196 (score 5.7)
  folE2 (XF2096): GTP cyclohydrolase I (EC 3.5.4.16) type 2
  can (XF2095): Carbonic anhydrase, gamma class (EC 4.2.1.1)
